Six1/Dach
Type: complex
Organism: Homo sapiens
Identifier: SIGNOR-C122
Members: SIX1, DACH1

Curated causal relations that act on it:
1. EYA3 (Protein phosphatase EYA3) up-regulates the activity of Six1/Dach (complex) by dephosphorylation.
  Evidence (PMID 14628042; Mus musculus): The phosphatase function of Eya switches the function of Six1-Dach from repression to activation,
2. DACH1 (Dachshund homolog 1) is a component of Six1/Dach (complex).
  Evidence (PMID 14628042; Mus musculus): The phosphatase function of Eya switches the function of Six1-Dach from repression to activation,
3. SIX1 (Homeobox protein SIX1) is a component of Six1/Dach (complex).
  Evidence (PMID 14628042; Mus musculus): The phosphatase function of Eya switches the function of Six1-Dach from repression to activation,